Cyp46a1: innate immunity interactions
Curated in InnateDB. Organism: Mus musculus.

Cyp46a1 interacts with Irf8 (physical association; Cyp46a1 dna). chromatin immunoprecipitation array, macrophage, ascites, PMID 21731497